MNXR134959: trans-Octodec-2-enoyl-ACP:NAD+ oxidoreductase (A-specific)

Reaction: NADH (MNXM10) + trans-Octodec-2-enoyl-ACP (MNXM9168) = Octodecanoyl-ACP (MNXM7607) + NAD(+) (MNXM8)
Not balanced or not checked.
Compounds:
- NADH (MNXM10; chebi:57945), C21H27N7O14P2, charge -2, SMILES NC(=O)C1=CN([C@@H]2O[C@H](COP(=O)([O-])OP(=O)([O-])OC[C@H]3O[C@@H](N4C=NC5=C4N=CN=C5N)[C@H](O)[C@@H]3O)[C@@H](O)[C@H]2O)C=CC1
- trans-Octodec-2-enoyl-ACP (MNXM9168; seedM:cpd11572)
- Octodecanoyl-ACP (MNXM7607; seedM:cpd11573)
- NAD(+) (MNXM8; chebi:57540), C21H26N7O14P2, charge -1, SMILES NC(=O)C1=CC=C[N+]([C@@H]2O[C@H](COP(=O)([O-])OP(=O)([O-])OC[C@H]3O[C@@H](N4C=NC5=C4N=CN=C5N)[C@H](O)[C@@H]3O)[C@@H](O)[C@H]2O)=C1
EC numbers: 1.3.1.0

The same reaction in each source database:
- ModelSEED rxn05464 (trans-Octodec-2-enoyl-ACP:NAD+ oxidoreductase (A-specific)): NADH + H+ + trans-Octodec-2-enoyl-ACP = NAD + Octodecanoyl-ACP
